ZraR regulon
Desulfovibrio desulfuricans G20, RegPrecise 3

Biological process: Zinc homeostasis
Effector: Zinc ion, (Zn2+)
Regulator family: Fis
Regulator locus tag: Dde_0109
Regulog: ZraR - Desulfovibrionales
Regulator type: Transcription factor
Regulation mode: activator
Size: 4 genes in 3 operons
Method: comparative genomics reconstruction; positions are relative to the first gene's start codon

Regulated operons:
Operon zraP
  Sites: TGTTCAATATTTGTACA at -221 (score 5); CGTCTATTTTTTATACA at -203 (score 5); TGTATGTTTTTTATACA at -169 (score 5.3)
  zraP (Dde_0111): Zinc resistance-associated protein
Operon zraP
  Sites: TGTATAAAAAAAAGACA at -190 (score 4.8); TGTCTTGTTTTTATACA at -172 (score 4.7); TGTATAAAAATTGTACA at -136 (score 5.5)
  zraP (Dde_2819): Zinc resistance-associated protein
Operon zraS-zraR
  Sites: TGTATAAAAAACATACA at -84 (score 5.3); TGTATAAAAAATAGACG at -50 (score 5); TGTACAAATATTGAACA at -32 (score 5)
  zraS (Dde_0110): Sensor protein of zinc sigma-54-dependent two-component system
  zraR (Dde_0109): two component, sigma54 specific, transcriptional regulator, Fis family
